ModelSEED biochemistry: compounds

4-Cl-L-Threonyl-PCP (cpd36505): formula C18H32ClN4O10PR2S, charge 0; SMILES *[NH2+][C@@H](COP(=O)([O-])OCC(C)(C)[C@@H](O)C(=O)NCCC(=O)NCCSC(=O)[C@@H](N)[C@H](O)CCl)C(*)=O; synonyms O-[S-(4-chloro-L-threonyl)pantetheine-4'-phosphoryl]-L-serine residue; a 4-chloro-L-threonyl-[L-threonyl-carrier protein]; MetaCyc 4-Cl-L-Threonyl-PCP; ChEBI 144979; reaction: O2 + 2-Oxoglutarate + Cl- + L-Threonyl-Threonyl-Carrier-Proteins <=> H2O + CO2 + Succinate + 4-Cl-L-Threonyl-PCP (rxn42633)
Sialyl-23-neolactohexaosylceramides (cpd36510): formula C70H118N4O41R, charge -1; SMILES *C(=O)N[C@@H](CO[C@@H]1O[C@H](CO)[C@@H](O[C@@H]2O[C@H](CO)[C@H](O)[C@H](O[C@@H]3O[C@H](CO)[C@@H](O[C@@H]4O[C@H](CO)[C@H](O)[C@H](O[C@@H]5O[C@H](CO)[C@@H](O[C@@H]6O[C@H](CO)[C@H](O)[C@H](O[C@]7(C(=O)[O-])C[C@H](O)[C@@H](NC(C)=O)[C@H]([C@H](O)[C@H](O)CO)O7)[C@H]6O)[C@H](O)[C@H]5NC(C)=O)[C@H]4O)[C@H](O)[C@H]3NC(C)=O)[C@H]2O)[C@H](O)[C@H]1O)[C@H](O)/C=C/CCCCCCCCCCCCC; synonyms a sialyl-(2,3)-neolactohexaosylceramide; MetaCyc Sialyl-23-neolactohexaosylceramides; reaction: CMP-N-acetylneuraminate + Neolactohexaosylceramides <=> CMP + H+ + Sialyl-23-neolactohexaosylceramides (rxn41967)
Phenolcarboxyphthiodiolenones (cpd36513): formula C32H51O6R, charge -1; SMILES C/C(=C\CCC[C@@H](O)C[C@H](O)CCCCCCCCCCCCC*c1ccc(O)cc1)C(=O)C(C)C(=O)[O-]; synonyms a phenolcarboxyphthiodiolenone; MetaCyc Phenolcarboxyphthiodiolenones; reaction: H+ + Phenolcarboxyphthiodiolenones <=> CO2 + Phenolphthiodiolenone-A (rxn47515)
Dipeptidyl-Peptidase-IV-Substrates (cpd36514): formula C6H8N3O4R4, charge 1; SMILES *OC(=O)[C@H](*)NC(=O)[C@H](*)NC(=O)[C@H](*)[NH3+]; synonyms a dipeptidyl-peptidase IV substrate; MetaCyc Dipeptidyl-Peptidase-IV-Substrates; reaction: H2O + Dipeptidyl-Peptidase-IV-Substrates <=> H+ + DIPEPTIDES + Peptides-holder (rxn41795)
Delta5-Delta7-Steroids (cpd36515): formula C19H27OR, charge 0; SMILES *C1CCC2C3=CC=C4CC(O)CCC4(C)C3CCC12C; synonyms a Delta(5),Delta(7)-sterol; a delta5,7-sterol; MetaCyc Delta5-Delta7-Steroids; ChEBI 138131; reaction: O2 + 2 H+ + Delta7-Steroids + 2 Fe(II)-[cytochrome b5] <=> 2 H2O + Delta5-Delta7-Steroids + 2 Fe(III)-[cytochrome b5] (rxn53682)
3-OH-Meromycolyl-ACP-46-and-up (cpd36517): formula C60H115N3O10PR3S, charge 0; SMILES *CCCCCCCCCCCCCCCCCCCCCCCCCCCCCCCCCCCCCCCCCCC[C@@H](O)CC(=O)SCCNC(=O)CCNC(=O)[C@H](O)C(C)(C)COP(=O)([O-])OC[C@H]([NH2+]*)C(*)=O; synonyms a 3-hydroxymeromycolyl-[acp] with a chain length larger than 46; MetaCyc 3-OH-Meromycolyl-ACP-46-and-up; reaction: 3-OH-Meromycolyl-ACP-46-and-up <=> H2O + Trans-Delta2-meromycolyl-ACP-46-and-up (rxn47747)
3-O-methylflavonoids (cpd36518): synonyms a 3'-O-methylflavonoid; a 3'-methoxyflavonoid; MetaCyc 3-O-methylflavonoids; reaction: S-Adenosyl-L-methionine + 3prime-Hydroxy-Flavonoids <=> S-Adenosyl-homocysteine + 3-O-methylflavonoids (rxn46987)
L-arginyl-3-sulfino-L-alaninyl-Peptides (cpd36519): formula C9H19N5O4RS, charge 1; SMILES *C(=O)[C@H](CS(=O)[O-])NC(=O)[C@@H]([NH3+])CCC[NH+]=C(N)N; synonyms an N-terminal L-arginiyl-3-sulfino-L-alanyl-[protein]; MetaCyc L-arginyl-3-sulfino-L-alaninyl-Peptides; reaction: Charged-ARG-tRNAs + N-terminal-L-cysteine-sulfinate <=> ARG-tRNAs + L-arginyl-3-sulfino-L-alaninyl-Peptides (rxn43081)
Peptidoglycan-With-Pentaglycine-Bridges (cpd36520): MetaCyc Peptidoglycan-With-Pentaglycine-Bridges; reaction: H2O + Peptidoglycan-With-Pentaglycine-Bridges <=> Peptidoglycan-With-Cle-Pentagly-Bridges (rxn42618)
diacyl-3-Glc-16-Glc-16-Glc-glycerol (cpd36525): formula C23H36O20R2, charge 0; SMILES *C(=O)OC[C@H](CO[C@@H]1O[C@H](CO[C@@H]2O[C@H](CO[C@@H]3O[C@H](CO)[C@@H](O)[C@H](O)[C@H]3O)[C@@H](O)[C@H](O)[C@H]2O)[C@@H](O)[C@H](O)[C@H]1O)OC(*)=O; synonyms 1,2-diacyl-3-O-(beta-D-glucosyl-(1->6)-beta-D-glucosyl-(1->6)-beta-D-glucosyl)-sn-glycerol; a 1,2-diacyl-3-O-(beta-D-Glc-(1->6)-beta-D-Glc-(1->6)-beta-D-Glc)-sn-glycerol; a 1,2-diacyl-3-O-[beta-D-glucopyranosyl-(1->6)-O-beta-D-glucopyranosyl-(1->6)-beta-D-glucopyranosyl]-sn-glycerol; MetaCyc diacyl-3-Glc-16-Glc-16-Glc-glycerol; ChEBI 76265; reaction: UDP-glucose + Diglucosyl-diacylglycerol <=> UDP + H+ + diacyl-3-Glc-16-Glc-16-Glc-glycerol (rxn45149)
Omega-Hydroxy-Long-Chain-Fatty-Acyl-Coa (cpd36526): formula C22H32N7O18P3RS, charge -4; SMILES CC(C)(COP(=O)([O-])OP(=O)([O-])OC[C@H]1O[C@@H](n2cnc3c(N)ncnc32)[C@H](O)[C@@H]1OP(=O)([O-])[O-])[C@@H](O)C(=O)NCCC(=O)NCCSC(=O)*O; synonyms a long-chain omega-hydroxy fatty acyl-CoA; an omega-hydroxy medium-chain fatty acyl-CoA; MetaCyc Omega-Hydroxy-Long-Chain-Fatty-Acyl-Coa, Omega-OH-Medium-Chain-Fatty-Acyl-Coa; reaction: ATP + CoA + OMEGA-HYDROXY-FATTY-ACID <=> PPi + AMP + Omega-Hydroxy-Long-Chain-Fatty-Acyl-Coa (rxn43961)
L-methionyl-L-glutaminyl-Protein (cpd36528): formula C10H19N3O3RS, charge 1; SMILES *C(=O)[C@H](CCC(N)=O)NC(=O)[C@@H]([NH3+])CCSC; synonyms Met-Gln(1+) residue; N-terminal L-methionyl-L-glutamine residue; an N-terminal-L-methionyl-L-glutaminyl-[protein]; methionylglutaminyl(1+) residue; MetaCyc L-methionyl-L-glutaminyl-Protein; ChEBI 133361; reaction: Acetyl-CoA + L-methionyl-L-glutaminyl-Protein <=> CoA + H+ (rxn46988)
Peptide-with-N-terminal-Arginine (cpd36529): formula C8H17N5O2R2, charge 2; SMILES *C(=O)[C@H](*)NC(=O)[C@@H]([NH3+])CCC[NH+]=C(N)N; synonyms a peptide with L-arginine at the N-terminal; a peptide with an N-terminal L-arginine; MetaCyc Peptide-with-N-terminal-Arginine; reaction: H2O + Peptide-with-N-terminal-Arginine <=> L-Arginine + N-Terminal amino acid (rxn41682)
EG10823-MONOMER (cpd36533): MetaCyc EG10823-MONOMER; reaction: H2O + ATP + EG10823-MONOMER + a-double-stranded-DNA-with-a-blunt-end <=> ADP + Phosphate + H+ + A-DOUBLE-STRANDED-DNA-WITH-A-3-OVERHANG (rxn46361)
I-antigens (cpd36535): formula C42H70N3O31R, charge 0; SMILES *O[C@@H]1O[C@H](CO)[C@@H](O[C@@H]2O[C@H](CO[C@@H]3O[C@H](CO)[C@@H](O[C@@H]4O[C@H](CO)[C@H](O)[C@H](O)[C@H]4O)[C@H](O)[C@H]3NC(C)=O)[C@H](O)[C@H](O[C@@H]3O[C@H](CO)[C@@H](O[C@@H]4O[C@H](CO)[C@H](O)[C@H](O)[C@H]4O)[C@H](O)[C@H]3NC(C)=O)[C@H]2O)[C@H](O)[C@H]1NC(C)=O; synonyms a beta-D-Gal-(1->4)-beta-D-GlcNAc-(1->3)-[beta-D-Gal-(11->4)-beta-D-GlcNAc-(1->6)]-beta-D-Gal-(1->4)-beta-D-GlcNAc-R; an I antigen; an I histo-blood group antigen; an N-acetyl-beta-D-galactosyl-(1,4)-[beta-D-galactosyl-(1,4)-N-acetyl-beta-D-glucosyl-(1,6)]-N-acetyl-beta-D-glucosaminyl-(1,3)-beta-D-galactosyl-(1,4)-N-acetyl-beta-D-glucosaminyl-R; an N-acetyl-beta-D-galactosyl-1,4-[beta-D-galactosyl-1,4-N-acetyl-beta-D-glucosyl-1,6]-N-acetyl-beta-D-glucosaminyl-1,3-beta-D-galactosyl-1,4-N-acetyl-D-glucosaminyl-[glycoprotein]; MetaCyc I-antigens, Upper-case-I-antigens; reaction: UDP-D-galactopyranose + CPD-16494 <=> UDP + H+ + I-antigens (rxn44374)
3-Oxosteroyl-CoA (cpd36547): formula C45H68N7O18P3S, charge -4; SMILES C[C@H](CCC(=O)SCCNC(=O)CCNC(=O)[C@H](O)C(C)(C)COP(=O)([O-])OP(=O)([O-])OC[C@H]1O[C@@H](n2cnc3c(N)ncnc32)[C@H](O)[C@@H]1OP(=O)([O-])[O-])C1CCC2C3CCC4CC(=O)CCC4(C)C3CCC21C; InChIKey URZYEVFFDFMJGU-NQLYPUFXSA-J; synonyms a 3-oxo bile acid CoA ester; MetaCyc 3-Oxosteroyl-CoA; reaction: NAD + 3alpha-hydroxysteroyl-CoA <=> NADH + H+ + 3-Oxosteroyl-CoA (rxn48363)
CpG-Sites (cpd36551): formula C19H22N8O16P3R2, charge -3; SMILES *OP(=O)([O-])OC[C@H]1O[C@@H](n2ccc(N)nc2=O)C[C@@H]1OP(=O)([O-])OC[C@H]1O[C@@H](n2cnc3c(=O)[nH]c(N)nc32)C[C@@H]1OP(=O)([O-])O*; synonyms a CpG site; MetaCyc CpG-Sites; reaction: S-Adenosyl-L-methionine + CpG-Sites <=> S-Adenosyl-homocysteine + H+ + 5mCpG-sites (rxn45943)
Unsaturated-carbonyl-compounds (cpd36553): formula C3H2OR2, charge 0; SMILES */C=C/C(*)=O; synonyms an alpha,beta-unsaturated carbonyl compound; MetaCyc Unsaturated-carbonyl-compounds; reaction: Pyruvate + H+ + Unsaturated-carbonyl-compounds <=> CO2 + n-Acetyl-n-2-keto-compounds (rxn42082)
Type-4-H-Antigen (cpd36557): formula C20H34NO15R, charge 0; SMILES *O[C@@H]1O[C@H](CO)[C@H](O)[C@H](O[C@@H]2O[C@H](CO)[C@H](O)[C@H](O)[C@H]2O[C@@H]2O[C@@H](C)[C@@H](O)[C@@H](O)[C@@H]2O)[C@H]1NC(C)=O; synonyms alpha-L-fucosyl-(1,2)-beta-D-galactosyl-(1,3)-N-acetyl-beta-D-galactosamine-(1->protein]; alphaFuc-(1,2)-betaGal-(1->3)-betaGalNac-(1->R); an H type 4 histo-blood group antigen; MetaCyc Type-4-H-Antigen; reaction: GDP-beta-L-fucose + beta-Gal-13-beta-GalNac-R <=> GDP + H+ + Type-4-H-Antigen (rxn43242)
Peptide-N-terminal-L-Ala-g-D-Glu-Lys (cpd36560): formula C16H28N5O6R2, charge 1; SMILES *C(=O)[C@H](*)NC(=O)[C@H](CCCC[NH3+])NC(=O)CC[C@@H](NC(=O)[C@H](C)[NH3+])C(=O)[O-]; synonyms a peptide with L-Ala-gamma-D-Glu-L-lysine at the N-terminal; a peptide with an N-terminal L-Ala-gamma-D-Glu-L-lys; MetaCyc Peptide-N-terminal-L-Ala-g-D-Glu-Lys; reaction: H2O + Peptide-N-terminal-L-Ala-g-D-Glu-Lys <=> L-alanine-D-glutamate + Peptide-with-N-terminal-Lysine (rxn46375)
apo-NifQ (cpd36562): synonyms an apo NifQ protein; MetaCyc apo-NifQ; reaction: ATP + Homocitrate + holo-NifQ + NifEN-L-clutser <=> H2O + ADP + Phosphate + NifEN-M-cluster + apo-NifQ (rxn46311)
mcmo5U34m-tRNA (cpd36565): formula C13H16N2O15P2R2, charge -2; SMILES *OP(=O)([O-])OC[C@H]1O[C@@H](n2cc(OCC(=O)OC)c(=O)[nH]c2=O)[C@H](OC)[C@@H]1OP(=O)([O-])O*; synonyms a 5-(methoxycarbonylmethoxy)-2'-O-methyluridine34 in tRNA; a mcmo5U34m in tRNA; MetaCyc mcmo5U34m-tRNA; reaction: S-Adenosyl-L-methionine + 5-methoxycarbonylmethoxyU34-tRNA <=> S-Adenosyl-homocysteine + H+ + mcmo5U34m-tRNA (rxn47093)
Carboxypeptidase-C-Substrates (cpd36569): formula C4H5N2O3R3, charge 0; SMILES *[NH2+][C@@H](*)C(=O)N[C@@H](*)C(=O)[O-]; synonyms a carboxypeptidase C substrate; MetaCyc Carboxypeptidase-C-Substrates; reaction: H2O + Carboxypeptidase-C-Substrates <=> Amino-Acids-20 + Peptides-holder (rxn48290)
Alpha-trypsin-chain-1 (cpd36571): formula C6H14N2O2R, charge 1; SMILES *[NH2+][C@@H](CCCC[NH3+])C(=O)[O-]; synonyms alpha-trypsin chain 1; MetaCyc Alpha-trypsin-chain-1; reaction: H2O + TRYPSINOGENS <=> Alpha-Trypsin-Chain-2 + Alpha-trypsin-chain-1 (rxn46394)
Tetragalactosyldiacylglycerol (cpd36572): formula C29H46O25R2, charge 0; SMILES *C(=O)OC[C@H](CO[C@@H]1O[C@H](CO[C@@H]2O[C@H](CO[C@@H]3O[C@H](CO[C@@H]4O[C@H](CO)[C@H](O)[C@H](O)[C@H]4O)[C@H](O)[C@H](O)[C@H]3O)[C@H](O)[C@H](O)[C@H]2O)[C@H](O)[C@H](O)[C@H]1O)OC(*)=O; synonyms TetGDG; a (beta-D-galactosyl-(1->6)-(beta-D-galactosyl-(1->6)-beta-D-galactosyl-(1->6)-beta-D-galactosyl)-1,2-diacyl-sn-glycerol; a tetragalactosyldiacylglycerol; MetaCyc Tetragalactosyldiacylglycerol; reaction: CPD-10364 + D-Galactosyl-12-diacyl-glycerols <=> 1,2-Diacyl-sn-glycerol + Tetragalactosyldiacylglycerol (rxn45612)
Carboxyphthiodiolenone-PpsAE (cpd36573): formula C39H69N3O12PR3S, charge 0; SMILES *CCCCCCCCCCCC[C@@H](O)C[C@H](O)CCC/C=C(\C)C(=O)C(C)C(=O)SCCNC(=O)CCNC(=O)[C@H](O)C(C)(C)COP(=O)([O-])OC[C@H]([NH2+]*)C(*)=O; synonyms a carboxyphthiodiolenone-[(phenol)carboxyphthiodiolenone synthase]; MetaCyc Carboxyphthiodiolenone-PpsAE; reaction: 5 NADPH + 10 H+ + 3 Malonyl-CoA + Long-Chain-Acyl-ACPs <=> 2 H2O + 5 NADP + 5 CoA + 5 CO2 + Carboxyphthiodiolenone-PpsAE (rxn45250)
Caspase-6-Substrates (cpd36574): formula C6H7N2O5R3, charge 0; SMILES *[NH2+][C@@H](CC(=O)[O-])C(=O)N[C@@H](*)C(=O)O*; synonyms a caspase-6 substrate; MetaCyc Caspase-6-Substrates; reaction: H2O + Caspase-6-Substrates <=> H+ + Peptides-holder + Peptide-with-C-terminal-Aspartate (rxn42516)
Salicyl-L-cysteinyl-PchE (cpd36578): formula C24H35N4O11PR2S2, charge 0; SMILES *[NH2+][C@@H](COP(=O)([O-])OCC(C)(C)[C@@H](O)C(=O)NCCC(=O)NCCSC(=O)[C@H](CS)NC(=O)c1ccccc1O)C(*)=O; synonyms salicyl-L-cysteinyl-[PchE non-ribosomal peptide synthas]; MetaCyc Salicyl-L-cysteinyl-PchE; reaction: Salicyl-L-cysteinyl-PchE <=> H2O + CPD-12088 (rxn47725)
Carotenoid-phi-end-group (cpd36580): synonyms a carotenoid phi-end group; MetaCyc Carotenoid-phi-end-group; reaction: 2 Acceptor + Carotenoid-beta-end-group <=> 2 Donor-H2 + Carotenoid-phi-end-group (rxn45897)
Active-FeFe-hydrogenase-Subunits (cpd36582): synonyms an active [FeFe] hydrogenase subunit; MetaCyc Active-FeFe-hydrogenase-Subunits; reaction: Apo-FeFe-hydrogenase-Subunits <=> Active-FeFe-hydrogenase-Subunits (rxn45855)